Gja4
Organism: Mus musculus
Protein name: Gap junction alpha-4 protein

Ligands in cell-cell communication lists:
Gja4 (Gap junction alpha-4 protein): listed by Baccin 2020, NeuronChatDB; Gap-junction-protein; membrane ligand; curators' verdict: correct; PMID 12126230
Calcium: listed by MEBOCOST; metabolite channel